Pathway figure: Models for repair outcomes following replication fork collapse at SSBs in X. laevis egg extracts
Paper: Distinct repair outcomes from single and convergent replication fork collapse. Sara C. Conwell, et al. Nat Struct Mol Biol. 2026 May 27;33(6). PMC13275508, F8

Caption: a, Leading collapse (single fork). An SSB on the leading-strand template generates a blunt seDSB upon fork encounter. Resection enables RAD51-dependent strand invasion to form a stable D-loop that does not support restart of DNA synthesis. RAD51 promotes end-to-end fusions at leading collapse (‘Discussion’). End-to-end fusions involving microhomology are an alternative, erroneous outcome. Both pathways result in HR-dependent DSB resolution without restart of DNA synthesis. b, Lagging collapse (single fork). An SSB on the lagging-strand template generates an seDSB with a 3′ overhang. The seDSB is similarly converted to a stable D-loop, although whether resection is required was not directly addressed in this study (dashed box). End-to-end fusions are also formed, possibly because RAD51 binding to the preresected 3′ overhang does not inhibit resection of the opposing strand as effectively as RAD51 binding to blunt ends. c, Convergent forks. When a converging fork arrives at an SSB following initial seDSB formation, a second DSB is generated to produce a deDSB. The deDSB undergoes resection and is repaired largely independently of RAD51 through end joining, enabling efficient completion of DNA synthesis. Templated insertions and precise deletions are error-prone outcomes of this repair process. d, Secondary collapse. In the context depicted here, one replisome has stalled near the sister fork (as in Fig. 3). Following leading collapse, extensive 5′–3′ resection of the seDSB extends past the sister fork, removing the lagging-strand template and triggering replisome unloading to generate a full-length molecule. Fork convergence from adjacent origins may then allow replication of the collapse region. D-loop formation at the seDSB inhibits secondary collapse by blocking resection. Whether replisome unloading occurs and whether fork convergence completes replication of the collapse region were not directly addressed in this study (dashed boxes). e, Negative regulation of deDSBs. The secondary collapse mechanism may explain why certain types of lagging-strand nicks (for example, nCas9 (H840A) in Fig. 5 and a previous study22 or Tet-nick in Fig. 1) do not generate deDSBs. Following deDSB formation at a lagging-strand nick, 5′–3′ resection could degrade the 5′ flap generated by unwinding past the nick, converting the deDSB into an seDSB. Continued resection past the sister fork triggers secondary collapse, leading to replisome unloading and fill-in synthesis to produce a full-length molecule. Whether replisome unloading occurs in this context was not directly addressed in this study (dashed box)
